geranyl-CoA carboxylase, beta-subunit geranyl-coenzymeA-carboxylase subunit, AtuC (atuC, PA2888)

Organism: Pseudomonas aeruginosa PAO1
Location: Cytoplasmic
General function: terpene catabolic process
Specific function: ligase activity, geranoyl-CoA carboxylase activity

Reactions:
cis-geranyl CoA + CO2 => gamma-carboxygeranyl Coenzyme A

Gene Ontology:
Function: ligase activity; geranoyl-CoA carboxylase activity
Process: terpene catabolic process